1,4-dihydroxy-2-naphthoate biosynthesis in Escherichia coli O81 (strain ED1a)

Class: Quinol/quinone metabolism

Sub-pathway: 1,4-dihydroxy-2-naphthoate from chorismate
Step 2 of 7: 2-succinyl-5-enolpyruvyl-6-hydroxy-3-cyclohexene-1-carboxylate synthase, gene menD (ECED1_2732), UniProt B7MXE7, EC 2.2.1.9
  isochorismate + 2-oxoglutarate + H(+) = 5-enolpyruvoyl-6-hydroxy-2-succinyl-cyclohex-3-ene-1-carboxylate + CO2 [RHEA:25593]
  Cofactors: Mg(2+), Mn(2+), thiamine diphosphate
  Function: Catalyzes the thiamine diphosphate-dependent decarboxylation of 2-oxoglutarate and the subsequent addition of the resulting succinic semialdehyde-thiamine pyrophosphate anion to isochorismate to yield 2-succinyl-5-enolpyruvyl-6-hydroxy-3-cyclohexene-1-carboxylate (SEPHCHC).
  Evidence for the pathway: by sequence model
Step 3 of 7: 2-succinyl-6-hydroxy-2,4-cyclohexadiene-1-carboxylate synthase, gene menH (ECED1_2731), UniProt B7MXU6, EC 4.2.99.20
  5-enolpyruvoyl-6-hydroxy-2-succinyl-cyclohex-3-ene-1-carboxylate = (1R,6R)-6-hydroxy-2-succinyl-cyclohexa-2,4-diene-1-carboxylate + pyruvate [RHEA:25597]
  Evidence for the pathway: by sequence model
Step 4 of 7: o-succinylbenzoate synthase, gene menC (ECED1_2729), UniProt B7MXE4, EC 4.2.1.113
  (1R,6R)-6-hydroxy-2-succinyl-cyclohexa-2,4-diene-1-carboxylate = 2-succinylbenzoate + H2O [RHEA:10196]
  Cofactors: a divalent metal cation
  Function: Converts 2-succinyl-6-hydroxy-2,4-cyclohexadiene-1-carboxylate (SHCHC) to 2-succinylbenzoate (OSB).
  Evidence for the pathway: by sequence model
